Ortholog: protein PHTF
KEGG ortholog K28625
Symbol: PHTF

Genes in model organisms:
  Homo sapiens (human): PHTF1, PHTF2
  Drosophila melanogaster (fruit fly): phtf
  Rattus norvegicus (rat): Phtf1, Phtf2
